Candidate Homo sapiens genes, from OCR of the figure and alias matching: CNN1, TIMP2, DKK1, MTOR, MMP9, MMP2, CTNNB1

Caption: CNN1 signaling pathway involved in cancer. CNN1 recruits PKC/ERK through its structural domain, further activating the mTOR pathway, which leads to cell proliferation. Malignant tumor cells secrete various growth factors, such as PDGF-BB, which suppress CNN1 expression. CNN1 plays a crucial role in cytoskeletal remodeling and signal transduction due to its structural domain. Decreased CNN1 expression destabilizes F-actin, enhancing cell motility. In signal transduction, low CNN1 expression reduces levels of dickkopf-1 (DKK1) and tissue inhibitor of metalloproteinases-2 (TIMP-2). This leads to the overexpression of metalloproteinases (MMP2/MMP9), activating the β-catenin/Wnt/c-myc signaling pathways, which promote cell invasion, migration, epithelial–mesenchymal transition (EMT), and angiogenesis in tumor cells. A potential therapeutic approach involves the use of PDGF antagonists, such as neomycin, to target these pathways in cancer treatment. CNN1: Calponin 1
Paper: Molecular biomarkers involved in the progression of gallbladder inflammatory lesions to invasive cancer: A proteomic approach. Neetu Rawal, et al. Biomol Biomed. 2025 Jan 1;25(1). PMC11647257, SF6
Pathway figure: CNN1 signaling pathway involved in cancer
